Organism: Bifidobacterium animalis subsp. lactis (strain AD011)

Sub-pathway: N(2)-acetyl-L-ornithine from L-glutamate
Step 2 of 4: Acetylglutamate kinase, gene argB (BLA_1247), UniProt B8DU56, EC 2.7.2.8
  N-acetyl-L-glutamate + ATP = N-acetyl-L-glutamyl 5-phosphate + ADP [RHEA:14629]
  Location: Cytoplasm
  Function: Catalyzes the ATP-dependent phosphorylation of N-acetyl-L-glutamate.
  Evidence for the pathway: by sequence model
Step 3 of 4: N-acetyl-gamma-glutamyl-phosphate reductase, gene argC (BLA_1245), UniProt B8DU54, EC 1.2.1.38
  N-acetyl-L-glutamate 5-semialdehyde + phosphate + NADP(+) = N-acetyl-L-glutamyl 5-phosphate + NADPH + H(+) [RHEA:21588]
  Location: Cytoplasm
  Evidence for the pathway: by sequence model

Sub-pathway: carbamoyl phosphate from bicarbonate
Step 1 of 1: Carbamoyl phosphate synthase large chain, gene carB (BLA_1154), UniProt B8DTW3, EC 6.3.4.16, 6.3.5.5
  hydrogencarbonate + L-glutamine + 2 ATP + H2O = carbamoyl phosphate + L-glutamate + 2 ADP + phosphate + 2 H(+) [RHEA:18633]
  hydrogencarbonate + NH4(+) + 2 ATP = carbamoyl phosphate + 2 ADP + phosphate + 2 H(+) [RHEA:18029]
  Cofactors: Mg(2+), Mn(2+)
  Evidence for the pathway: by sequence model

Pathway: L-arginine biosynthesis (amino-acid biosynthesis) in Bifidobacterium animalis subsp. lactis (strain AD011).
